Possible Homo sapiens genes, matched automatically to the figure's text: CAT, MTOR, BCL2
Possible Mus musculus genes, matched automatically to the figure's text: Cat, Mtor, Bcl2

Caption: Schematic representing the in-depth molecular mechanism of the neuroprotective effect of DZ. DZ, daidzein; SCII, spinal cord ischemia/reperfusion injury; SOD, superoxide dismutase; CAT, catalase; PI3K, phosphoinositide-3 kinase; P, phosphate; NF-κB, nuclear factor κB; IκBα, inhibitor of NF-κB α; TNF, tumor necrosis factor; Bcl-2, B-cell lymphoma 2; Bax, Bcl-2-associated X protein; mTOR, mammalian target of rapamycin; GSK, glycogen synthase kinase; Nrf2, nuclear factor erythroid 2-related factor.
Paper: Daidzein ameliorates spinal cord ischemia/reperfusion injury-induced neurological function deficits in Sprague-Dawley rats through PI3K/Akt signaling pathway. Fan Zhang, et al. Exp Ther Med. 2017 Nov;14(5):4878-4886. PMC5704268, F6
Pathway figure: Schematic representing the in-depth molecular mechanism of the neuroprotective effect of DZ
